Organism: Methanocorpusculum labreanum (strain ATCC 43576 / DSM 4855 / Z)

Member: Pyridoxal 5'-phosphate synthase subunit PdxS, gene pdxS (Mlab_0077), UniProt A2SPJ9, EC 4.3.3.6
  aldehydo-D-ribose 5-phosphate + D-glyceraldehyde 3-phosphate + L-glutamine = pyridoxal 5'-phosphate + L-glutamate + phosphate + 3 H2O + H(+) [RHEA:31507]
  Evidence for the pathway: by sequence model
Member: Pyridoxal 5'-phosphate synthase subunit PdxT, gene pdxT (Mlab_0078), UniProt A2SPK0, EC 4.3.3.6, 3.5.1.2
  aldehydo-D-ribose 5-phosphate + D-glyceraldehyde 3-phosphate + L-glutamine = pyridoxal 5'-phosphate + L-glutamate + phosphate + 3 H2O + H(+) [RHEA:31507]
  L-glutamine + H2O = L-glutamate + NH4(+) [RHEA:15889]
  Evidence for the pathway: by sequence model

Pathway: pyridoxal 5'-phosphate biosynthesis (cofactor biosynthesis) in Methanocorpusculum labreanum (strain ATCC 43576 / DSM 4855 / Z).
